Pathway figure: Scheme of the innate immune response to injury
Paper: The innate immune response to ischemic injury: a multiscale modeling perspective. Elena Dimitrova, et al. BMC Syst Biol. 2018;12:50. PMC5891907, Fig. 1
Text mining of the figure suggests these Homo sapiens genes: TLR4, MYD88, CCL2, IRF3

Caption: Scheme of the innate immune response to injury. Injury triggers the production of DAMPs in the tissue that activate intracellular responses via TLR4, initially in the resident macrophages and later from recruited macrophages (large gray oval). TLR4 activation stimulates two intracellular pathways, the MyD88-dependent (blue rectangles), resulting in production and secretion of the chemoattractant CCL2 which serves to recruit additional immune cells from the circulation (right). In response to CCL2, M1 monocytes leave the circulation and enter the tissue where they differentiate into pro-inflammatory M1 macrophages that clear toxic debris and become activated to produce more CCL2, perpetuating the inflammatory response. TLR4 can also signal via a MyD88-independent endocytic pathway (center left) that is mediated by CD13, TRIF and IRF3. Increased activation of this pathway can lead to production of cell-damaging ROS and increased DAMPs. Finally, M1 macrophages convert into pro-healing M2 macrophages which dampen the pro-inflammatory response by blocking production of CCL2 and DAMPs, leading to resolution
